Probable palmitoyltransferase ZDHHC16 (gene ZDHHC16, UniProt Q969W1, HMDBP12016, locus 10q24.1); also called Zinc finger DHHC domain-containing protein 16, DHHC-16

Organism: Homo sapiens
EC: 2.3.1.225
Specific function: May be involved in apoptosis regulation (By similarity).

Reactions
Palmityl-CoA +protein-cysteine = S-palmitoyl protein+ Coenzyme A + protein-cysteine = S-palmitoyl protein (experimental data)

Associated metabolites
Palmityl-CoA; Coenzyme A

Gene Ontology
Biological process: apoptotic process
Cellular component: integral to membrane; endoplasmic reticulum membrane
Molecular function: metal ion binding; zinc ion binding; transferase activity, transferring acyl groups